hsa-miR-189;hsa-miR-24-1*
Organism: Homo sapiens
Identifier: MIMAT0000079

Regulation collected from pathway and interaction resources:
RELA (Transcription factor p65) induces transcription of hsa-miR-189;hsa-miR-24-1* [TransmiR; PMID 20144951, 26687158]
BMP2 (Bone morphogenetic protein 2) induces transcription of hsa-miR-189;hsa-miR-24-1* [TransmiR; PMID 19285018]
E2F1 (Transcription factor E2F1) represses transcription of hsa-miR-189;hsa-miR-24-1* [TransmiR; PMID 26041881]
ESR2 (Estrogen receptor beta) induces transcription of hsa-miR-189;hsa-miR-24-1* [TransmiR; PMID 22231442]
KMT2A (Histone-lysine N-methyltransferase 2A) induces transcription of hsa-miR-189;hsa-miR-24-1* [TransmiR; PMID 24824656]
MEN1 (Menin) induces transcription of hsa-miR-189;hsa-miR-24-1* [TransmiR; PMID 24824656]
MYCN (N-myc proto-oncogene protein) represses transcription of hsa-miR-189;hsa-miR-24-1* [TransmiR; PMID 27167114]
NFKB1 (Nuclear factor NF-kappa-B p105 subunit) represses transcription of hsa-miR-189;hsa-miR-24-1* [TransmiR; PMID 22660635]
STAT3 (Signal transducer and activator of transcription 3) induces transcription of hsa-miR-189;hsa-miR-24-1* [TransmiR; PMID 24341525]